Ortholog: Notch 2
KEGG ortholog K20994
Symbol: NOTCH2

Pathways
Endocrine resistance (map01522)
Dorso-ventral axis formation (map04320)
Notch signaling pathway (map04330)
Th1 and Th2 cell differentiation (map04658)
Thyroid hormone signaling pathway (map04919)
Human papillomavirus infection (map05165)
Pathways in cancer (map05200)
MicroRNAs in cancer (map05206)
Chemical carcinogenesis - receptor activation (map05207)
Breast cancer (map05224)

Diseases
Alagille syndrome (H00551)
Hajdu-Cheney syndrome (H00623)

Genes in model organisms
Homo sapiens (human): NOTCH2
Mus musculus (house mouse): Notch2
Rattus norvegicus (rat): Notch2
Danio rerio (zebrafish): notch2

References
Lardelli M and Lendahl U. Motch A and motch B--two mouse Notch homologues coexpressed in a wide variety of tissues. Exp Cell Res 204:364-72 (1993) PMID:8440332
